MNXR120410: reaction in the MetaNetX namespace

Reaction: indolin-2-one (MNXM1049) + H2O (WATER) = H2O2 (MNXM732620) + indole (MNXM735090)
Mass and charge balanced.
EC numbers: 1.11.2.M1

The same reaction in each source database:
- MetaCyc RXN-16823: indole + hydrogen peroxide => indolin-2-one + H2O
- ModelSEED rxn47545: H2O2 + indol = H2O + Indolin-2-one
